FARP2-NRP1-PlexinA4 complex

Organism: Homo sapiens

Subunits:
FERM, RhoGEF and pleckstrin domain-containing protein 2 (FARP2, UniProt O94887). Rho-guanine nucleotide exchange factor that activates RAC1. Plays a role in the response to class 3 semaphorins and remodeling of the actin cytoskeleton
Neuropilin-1 (NRP1, UniProt O14786). The membrane-bound isoform 1 is a receptor involved in the development of the cardiovascular system, in angiogenesis, in the formation of certain neuronal circuits and in organogenesis outside the nervous system. It mediates the chemorepulsant activity of semaphorins. It binds to semaphorin 3A, The PLGF-2 isoform of PGF, The VEGF-165 isoform of VEGF and VEGF-B. Coexpression with KDR results in increased VEGF-165 binding to KDR as well as increased chemotaxis. It may regulate VEGF-induced angiogenesis.
Plexin-A4 (PLXNA4, UniProt Q9HCM2). Coreceptor for SEMA3A. Necessary for signaling by class 3 semaphorins and subsequent remodeling of the cytoskeleton. Plays a role in axon guidance in the developing nervous system. Class 3 semaphorins bind to a complex composed of a neuropilin and a plexin. The plexin modulates the affinity of the complex for specific semaphorins, and its cytoplasmic domain is required for the activation of down-stream signaling events in the cytoplasm (By similarity).